MNXR104954: thiosulfate reductase

Reaction: thiosulfate (MNXM1094289) + H2 (MNXM1108018) = hydrogen sulfide (MNXM1366460) + 2 H(+) (MNXM1) + sulfite (MNXM726339)
Mass and charge balanced.
Compounds:
- thiosulfate (MNXM1094289; chebi:33542), HO3S2, charge -1, SMILES [H]SS(=O)(=O)[O-]
- H2 (MNXM1108018; chebi:18276), H2, charge 0, SMILES [H][H]
- hydrogen sulfide (MNXM1366460; chebi:29919), HS, charge -1, SMILES [H][S-]
- H(+) (MNXM1; mnx:PROTON), H, charge 1, SMILES [H+]
- sulfite (MNXM726339; chebi:17359), O3S, charge -2, SMILES O=S([O-])[O-]

The same reaction in each source database:
- BiGG TSR: Hydrogen sulfide + Sulfite = Hydrogen + Thiosulfate
- ModelSEED rxn10615 (thiosulfate reductase; TSR): H2S2O3 + H2 = H+ + Sulfite + H2S
